# BTAF1 (B-TFIID TATA-box binding protein associated factor 1)

Organism: Homo sapiens
Source: CollecTRI2
Regulator class: transcription cofactor
Content: signed links from curated resources and from text mining of abstracts (ExTRI2); counts in brackets are statements of an increase or a decrease

Activated targets (2):
- DHODH (dihydroorotate dehydrogenase (quinone)): ExTRI2; PMID 15861138
- DNAH8 (dynein axonemal heavy chain 8): ExTRI2; PMID 9488487

Repressed targets (3):
- DR1 (down-regulator of transcription 1): TRRUST; PMID 20627952
- ISYNA1 (inositol-3-phosphate synthase 1): ExTRI2; PMID 15861138
- TBP (TATA-box binding protein): ExTRI2, TRRUST (1 up, 3 down); PMID 20627952, 14988402, 15509807, 16858867, 9488487, 21976730, 22298788, 14557059

Targets with no sign in the literature, given a positive sign by the database's default rules (2):
- LGALS1 (galectin 1): ExTRI2; PMID 15057269
- RBP3 (retinol binding protein 3): ExTRI2; PMID 1334963
